HSP90AB1 (heat shock protein 90kDa alpha (cytosolic), class B member 1)
Signalling relations curated in SPIKE. Organism: Homo sapiens.

- Member of: HSP90 (family)
- Upstream: ATM regulates (effect not stated) HSP90AB1 by phosphorylation. Shelly [Matsuoka 2007, PMID 17525332]
- Upstream: TP53 inhibits (-) HSP90AB1 by transcription regulation. Automated transfer [Riley 2008, PMID 18431400]
- Upstream: ATR regulates (effect not stated) HSP90AB1 by phosphorylation. QIN [Mu 2007, PMID 17478428]
- Upstream: STAT3 activates (+) HSP90AB1 by transcription regulation [Lanneau 2008, PMID 18266962]
- Interacts with: GAPDH (IP) [PMID 16263121]; IKBKB (Y2H) [PMID 14743216, 17145710]; PSMD1 (Y2H) [PMID 16263121, 17145710]; PSMB5 (IP) [PMID 16263121]; CHUK (Y2H) [PMID 14743216, 17145710]; MKNK1 (Y2H) [PMID 20936779]; HIF1A [PMID 18538669]; IKBKG (Y2H) [PMID 14743216, 17145710]; RAF1 (Y2H) [PMID 17145710]; RELA (IP) [PMID 14743216]; TRADD (IP) [PMID 14743216]; RIPK1 (IP) [PMID 14743216]; PKM (Y2H) [PMID 16263121, 17145710]; LDHA (Y2H) [PMID 16263121, 17145710]; RPSA (IP) [PMID 16263121]; PRIM1 [PMID 14743216]; MDH1 (Y2H) [PMID 16263121, 17145710]; PPID [PMID 16650407]; ZHX2 (IP) [PMID 16330544]; MAPK6 (Y2H) [PMID 20936779]; PRKDC (Y2H) [PMID 16263121, 17145710]; FASN (Y2H) [PMID 16263121, 17145710]; IKBKE (Y2H) [PMID 14743216, 17145710]; PSAT1 (Y2H) [PMID 16263121, 17145710]; RPLP0 (Y2H) [PMID 16263121, 17145710]
- Interacts with: RPL7 (Y2H) [PMID 16263121, 17145710]; RPL5 (Y2H) [PMID 16263121, 17145710]; RPS3A (Y2H) [PMID 16263121, 17145710]; RPS4X (Y2H) [PMID 16263121, 17145710]; RPS6 (Y2H) [PMID 16263121, 17145710]; HSPH1 (Y2H) [PMID 16263121, 17145710]; FBXO33 (IP) [PMID 16797541]; HSPA1B (IP) [PMID 16263121]; HSPA1A (Y2H) [PMID 17145710]; AARS1 (Y2H) [PMID 16263121, 17145710]; NANS (Y2H) [PMID 16263121, 17145710]; EIF3H (Y2H) [PMID 16263121, 17145710]; CDC37 (Y2H) [PMID 17145710]; RPAIN [PMID 14743216]; FAM162A [PMID 16698020]; CFTR (Y2H) [PMID 17145710]; CHEK1 (Y2H) [PMID 16330544, 17145710, 18820127]; ACTB (Y2H) [PMID 17145710]; XPO1 (Y2H) [PMID 16263121, 17145710]; UBA1 (Y2H) [PMID 16263121, 17145710]; CROT [PMID 14743216]; YWHAZ [PMID 15161933]; YWHAB [PMID 15324660]; EIF4EBP1 (IP) [PMID 19375531]; EGFR (Y2H) [PMID 17145710]
- Interacts with: MPRIP [PMID 14743216]; RIPK3 (IP) [PMID 14743216]; NUMA1 (IP) [PMID 16263121]; TRAF2 [PMID 14743216]; TPM3 (Y2H) [PMID 16263121, 17145710]; NFKB2 (IP) [PMID 14743216]; NFKB1 (IP) [PMID 14743216]; NFKBIE [PMID 14743216]; NFKBIB [PMID 14743216]; MAP3K7 (Y2H) [PMID 14743216, 17145710]; TCP1 (Y2H) [PMID 16263121, 17145710]; STAT1 (Y2H) [PMID 20936779]; TSSK6 (Y2H) [PMID 17145710]; SPTAN1 (Y2H) [PMID 16263121, 17145710]; PGK1 (Y2H) [PMID 16263121, 17145710]; MAP3K1 (Y2H) [PMID 14743216, 17145710]; MAP3K3 (Y2H) [PMID 14743216, 17145710]; TBK1 (Y2H) [PMID 14743216, 17145710]; ALDOA (Y2H) [PMID 16263121, 17145710]; AIP (IP) [PMID 19375531]; MYH9 (Y2H) [PMID 16263121, 17145710]; MTHFD1 (Y2H) [PMID 16263121, 17145710]; FLNA (Y2H) [PMID 16263121, 17145710]; TAB1 [PMID 14743216]; ACTN1 (Y2H) [PMID 16263121, 17145710]
- Interacts with: GRB2 (Y2H) [PMID 17145710]; GNAI2 (Y2H) [PMID 16263121, 17145710]; ACTG1 (IP) [PMID 16263121]; MAP3K14 (Y2H) [PMID 14743216, 17145710]; DDX24 (IP) [PMID 16169070]; IARS2 (IP) [PMID 16263121]; EEF2 (Y2H) [PMID 16263121, 17145710]; MYG1 (Y2H) [PMID 16263121, 17145710]; MAP4K4 [PMID 14743216]